Ouabain
Ovis aries, Comparative Toxicogenomics Database, MeSH D010042

Effects on cell and tissue processes:
- Ouabain results in increased monoatomic ion transport, in Omentum, Peritoneum (PMID 17886601)
